Tryptophan-kynurenine pathway and its related metabolic ratios
Alterations of kynurenine pathway in alcohol use disorder and abstinence: a link with gut microbiota, peripheral inflammation and psychological symptoms. Sophie Leclercq, et al. Transl Psychiatry. 2021;11:503. PMC8486842, F1

A The essential amino acid tryptophan (TRP) is the precursor of 5-hydroxytryptophan (5-HTP) which forms serotonin. However, the majority of peripheral TRP enters the kynurenine pathways thanks to two rate-limiting enzymes: the liver tryptophan 2,3-dioxygenase (TDO) and the extra-hepatic indoleamine 2,3-dioxygenase (IDO). The activity of IDO is negligible under basal conditions but dramatically inducible by inflammatory signals. Kynurenine (KYN) can be then metabolized through three distinct pathways to form kynurenic acid (KYNA), 3-hydroxykynurenine (3-HK) and anthranilic acid (AA) by the action of kynurenine aminotransferase (KAT), kynurenine 3-monooxygenase (KMO) and kynurenase enzymes, respectively. 3-HK can be further converted into xanthurenic acid (XAN), whereas both 3-HK and AA may be enzymatically converted to 3-hydroxyanthranilic acid (3-HANA), which in turn form picolinic acid (PIC) and quinolinic acid (QUIN). The final product of the pathway is nicotamine adenine dinucleotide (NAD + ), an important cofactor in cellular reactions linked to energy metabolism. B Plasma concentration of TRP and kynurenine metabolites of healthy controls (CT) and AUD patients at the onset (T1) and end (T2) of a 3-week detoxification program. C Ratio of metabolites reflecting the sum of IDO and TDO activities (KYN/TRP), KATs activity (KYNA/KYN) and the balance between neuroprotective and neurotoxic metabolites (KYNA/QUIN) in healthy controls and AUD patients during alcohol withdrawal. Results are expressed as mean ± SEM, n = 57 AUD patients and 16 CT subjects. *P < 0.05 vs. CT; **P < 0.01 vs. CT; ***P < 0.001 vs. CT; #P < 0.05 vs. AUD T1; ##P < 0.01 vs. AUD T1; ###P < 0.001 vs. AUD T1.
